Pathway: 5-methoxycarbonylmethyl-2-thiouridine-tRNA biosynthesis
Organism: Mycosarcoma maydis (Corn smut fungus) (Ustilago maydis)

Class: tRNA modification

Member: Cytoplasmic tRNA 2-thiolation protein 1, gene NCS6, UniProt Q4P6R3, EC 2.7.7.-
  Location: Cytoplasm
  Function: Plays a central role in 2-thiolation of mcm(5)S(2)U at tRNA wobble positions of tRNA(Lys), tRNA(Glu) and tRNA(Gln). Directly binds tRNAs and probably acts by catalyzing adenylation of tRNAs, an intermediate required for 2-thiolation. It is unclear whether it acts as a sulfurtransferase that transfers sulfur from thiocarboxylated URM1 onto the uridine of tRNAs at wobble position. Prior mcm(5) tRNA modification by the elongator complex is required for 2-thiolation. May also be involved in protein urmylation.
  Evidence for the pathway: by sequence model
Member: Ubiquitin-related modifier 1, gene URM1, UniProt P0CT26
  Location: Cytoplasm
  Function: Acts as a sulfur carrier required for 2-thiolation of mcm(5)S(2)U at tRNA wobble positions of cytosolic tRNA(Lys), tRNA(Glu) and tRNA(Gln). Serves as sulfur donor in tRNA 2-thiolation reaction by being thiocarboxylated (-COSH) at its C-terminus by the MOCS3 homolog UBA4. The sulfur is then transferred to tRNA to form 2-thiolation of mcm(5)S(2)U. Prior mcm(5) tRNA modification by the elongator complex is required for 2-thiolation. Also acts as a ubiquitin-like protein (UBL) that is covalently conjugated via an isopeptide bond to lysine residues of target proteins such as AHP1. The thiocarboxylated form serves as substrate for conjugation and oxidative stress specifically induces the formation of UBL-protein conjugates.
  Evidence for the pathway: by sequence model
